Reaction: alpha-D-Glucose + (Phosphate)n <-> alpha-D-Glucose 6-phosphate + (Phosphate)n (SABIO-RK)